Compound: 3-Methoxyanthranilate
KEGG compound C05831
Also called: 3-Methoxyanthranilic acid

Properties
Formula: C8H9NO3
Exact mass: 167.0582
Mol weight: 167.16

Reactions
3-Hydroxyanthranilate + S-Adenosyl-L-methionine <=> 3-Methoxyanthranilate + S-Adenosyl-L-homocysteine (R02671, EC 2.1.1.-)

Pathways
Tryptophan metabolism (map00380)

Cross-references
PubChem: 8125
ChEBI: 20109 27440
J-GLOBAL: J516.182G
